Dopamine (cpd02357) in ModelSEED biochemistry

formula C8H12NO2, charge 1, mass 154.0; SMILES [NH3+]CCc1ccc(O)c(O)c1; InChIKey VYFYYTLLBUKUHU-UHFFFAOYSA-O

Synonyms: 2-(3,4-Dihydroxyphenyl)ethylamine; 2-(3,4-dihydroxyphenyl)ethan-1-aminium; 2-(3,4-dihydroxyphenyl)ethanaminium; 2-(3,4-dihydroxyphenyl)ethylamine; 3,4-Dihydroxyphenethylamine; 3,4-dihydroxyphenethylamine; 3-hydroxytyramine; 4-(2-Aminoethyl)-1,2-benzenediol

KEGG C03758; MetaCyc DOPAMINE; ChEBI 59905; BiGG dopa

Formed in:
- H+ + L-Dopa => CO2 + Dopamine (rxn01499, EC 4.1.1.25, 4.1.1.28)
- NADH + O2 + H+ + Tyramine => H2O + NAD + Dopamine (rxn01716, EC 1.14.13.-, 1.14.18.1)
- Dopamine [inside] <=> Dopamine [outside] (rxn08363)
- (S)-Autumnaline => Dopamine + 4-hydroxydihydrocinnamaldehyde (rxn12093)
- Tyramine => Dopamine (rxn25956)
- Adenosine 3-5-bisphosphate + H+ + Dopamine 3-O-sulfate => 3-phosphoadenylylsulfate + Dopamine (rxn27002, EC 2.8.2.1)
- H2O + Arterenol => O2 + L-Ascorbate + H+ + Dopamine (rxn44513)
- O2 + 2 Tyramine => 2 Dopamine (rxn56121)
- Adenosine 3-5-bisphosphate + H+ + Dopamine 4-O-sulfate => 3-phosphoadenylylsulfate + Dopamine (rxn56418)
- H2O + Acceptor + 3-tyramine <=> Dopamine + Donor-H2 (rxn57418)
- O2 + Tetrahydrobiopterin + Tyramine => Dopamine + 4alpha-hydroxy-5,6,7,8-tetrahydrobiopterin (rxn59483)
Consumed in:
- O2 + L-Ascorbate + H+ + Dopamine => H2O + Dehydroascorbate + Arterenol (rxn01839, EC 1.14.17.1)
- Dopamine + Protocatechuatealdehyde => H2O + (S)-Norlaudanosoline (rxn02858, EC 4.2.1.78)
- H2O + O2 + Dopamine => NH3 + H2O2 + Protocatechuatealdehyde (rxn02993, EC 1.4.3.21, 1.4.3.4)
- S-Adenosyl-L-methionine + Dopamine <=> S-Adenosyl-homocysteine + H+ + 3-Methoxytyramine (rxn02994, EC 2.1.1.6)
- Dopamine + 4-Hydroxyphenylacetaldehyde => H2O + (S)-Norcoclaurine (rxn02997, EC 4.2.1.78)
- Secologanin + Dopamine => H2O + Deacetylipecoside (rxn04006, EC 4.3.3.4)
- Secologanin + Dopamine => H2O + Deacetylisoipecoside (rxn04007, EC 4.3.3.3)
- Dopamine <=> Mescaline (rxn12090)
- Dopamine => Anhalamine (rxn12091)
- Dopamine => Anhalonidine (rxn12156)
- O2 + 2 Dopamine => 2 H2O + 2 Dopamine quinone (rxn13968, EC 1.10.3.-)
- Dopamine + Betalamic acid <=> H2O + Miraxanthin-V (rxn15814)
- O2 + 2 H+ + Dopamine => 2 H2O + Dopamine quinone (rxn25041, EC 1.10.3.-)
- Dopamine + 4-Hydroxyphenylacetaldehyde => H2O + Norcoclaurine (rxn27097, EC 4.2.1.78)
- H2O + NAD + Dopamine => NADH + O2 + ADP + Tyramine (rxn31661, EC 1.14.13.-)
- Dopamine + protoemetine => H2O + 7'-O-demethylcephaeline (rxn48053)
- O2 + 2 L-Ascorbate + Dopamine => H2O + 2 H+ + Arterenol + 2 Ascorbate radical (rxn49258)
- Palmitoyl-CoA + Dopamine <=> CoA + H+ + N-hexadecanoyl-dopamine (rxn53137)
- Oleoyl-CoA + Dopamine <=> CoA + H+ + N-Oleoyl dopamine (rxn53138)
- Acetyl-CoA + Dopamine <=> CoA + H+ + N-acetyl-dopamine (rxn53140)
- 2 H+ + Dopamine + Donor-H2 <=> H2O + Sulfur-Acceptors + 3-tyramine (rxn55070)
- Dopamine + L-glutaminyl-[protein] <=> NH3 + 5-dopaminyl-L-glutamyl-[protein] (rxn56112)